Relations of Homo sapiens GABRG2 in Comparative Toxicogenomics Database, through Pathway Commons
Gene-to-gene relations here were derived automatically, often by joining two papers through a shared chemical. They need not mean that one gene acts on the other.

GABRG2 has its expression controlled by NOG [PMID 27188386].
GABRG2 has its state changed by ABAT [PMID 9316872, 11137757, 11812690, 12939268, 14637376, 18275132 and 7 more]; AHR [PMID 20819908, 23528250]; AKR1C3 [PMID 25463305, 29038840]; ESR1 [PMID 9316872, 11137757, 11812690, 12939268, 14637376, 18275132 and 8 more]; GABRA5 [PMID 10987858]; GAD1 [PMID 9316872, 9634146, 11137757, 11812690, 11875278, 12376704 and 12 more]; SLC6A1 [PMID 9316872, 11137757, 11812690, 12939268, 14637376, 15981712 and 10 more]; SLC6A11 [PMID 9316872, 11137757, 11812690, 12939268, 14637376, 18275132 and 8 more]; SLC6A13 [PMID 9316872, 11137757, 11812690, 12939268, 14637376, 18275132 and 8 more]; SRD5A1 [PMID 12957225, 25463305, 29038840]; TRPV6 [PMID 9316872, 21146870].
GABRG2 is affected by (+)-beta-thujone [PMID 15588619]; 1-(2-methoxyphenyl)piperazine [PMID 26344803]; 1-(3-(trifluoromethyl)phenyl)piperazine [PMID 26344803]; 1-(3-chlorophenyl)piperazine [PMID 21729720, 23266428, 26344803]; 1-benzylpiperazine [PMID 26344803]; 2,2',4,4',5,5'-hexachlorobiphenyl [PMID 20819908]; 2,2',4,4'-tetrachlorobiphenyl [PMID 20861069]; 2,2',5,5'-tetrachlorobiphenyl; 3,3',5,5'-tetrabromobisphenol A [PMID 22547355]; 3,4-Methylenedioxyamphetamine [PMID 21729720, 23266428]; 3,4-methylenedioxymethamphetamine [PMID 23266428]; 3alpha-hydroxy-5beta-pregnan-20-one [PMID 29038840]; 4-ethyl-4-methylpiperidine-2,6-dione [PMID 19244096]; 5-aza-2'-deoxycytidine [PMID 21856257]; CGP 52608 [PMID 28238834]; Camphor [PMID 15588619]; Manganese [PMID 17175027]; Methylone [PMID 21729720]; S-(1,2-dichlorovinyl)-L-cysteine [PMID 35811015]; alpha-hexachlorocyclohexane [PMID 9316872]; amphetamine [PMID 21729720]; arsenite(3-) [PMID 23974009]; benzo[a]pyrene [PMID 22316170, 26001963, 27901495]; bicuculline [PMID 29038840]; bisphenol A [PMID 31601247].
GABRG2 is affected by bromoform; butan-1-ol [PMID 11137757]; carisoprodol; carvone [PMID 15588619]; cocaine [PMID 23266428]; delta-hexachlorocyclohexane [PMID 9316872, 11156579]; dexamethasone [PMID 9316872]; diazepam [PMID 10797553, 26344803, 29038840]; dieldrin [PMID 14637376]; dorsomorphin [PMID 27188386]; etomidate [PMID 10049148]; felbamate [PMID 17056029]; fipronil [PMID 29038840]; flame retardant [PMID 22547355]; flumazenil [PMID 8632757]; flunitrazepam; fulvestrant [PMID 31601247]; gamma-aminobutyric acid [PMID 9316872, 10797553, 12939268, 14637376, 18275132, 20861069 and 6 more]; hexachlorocyclohexane [PMID 9316872, 11156579, 14637376]; lanthanum atom [PMID 9316872]; lead(0) [PMID 28903495]; lipopolysaccharide [PMID 35811015]; manganese(II) chloride [PMID 17175027]; menthone [PMID 15588619]; methamphetamine [PMID 21729720].
GABRG2 is affected by muscimol; pentetrazol [PMID 14637376]; pentobarbital [PMID 9316872, 10049148]; perfluorohexanesulfonic acid [PMID 25812627]; perfluorononanoic acid [PMID 25812627]; perfluorooctanoic acid [PMID 25812627]; picrotoxin [PMID 9316872, 14637376]; picrotoxinin [PMID 29038840]; polychlorobiphenyl; propofol [PMID 9316872, 10049148, 22029276, 29038840]; sodium arsenite [PMID 17879257]; tert-Butylbicyclophosphorothionate [PMID 14637376]; trichostatin A [PMID 24935251]; urethane [PMID 11812690]; valproic acid [PMID 23179753, 24383497, 24935251, 25979313, 26272509, 27188386]; zolpidem.
GABRG2 is in a complex with GABRA1 [PMID 11992121, 14681455, 18563923, 18790874, 27493204]; GABRA2 [PMID 14681455, 18790874]; GABRA4; GABRA6 [PMID 14681455, 18790874]; GABRB1; GABRB2 [PMID 11992121, 14681455, 18790874, 27493204]; GABRB3 [PMID 14681455, 18563923, 18790874]; RORA.